MNXR179111: 2,3-dihydro-2,3-dihydroxybenzoate dehydrogenase

Reaction: NADH + 2,3-dihydroxybenzoate = 2,3-Dihydro-2,3-dihydroxybenzoate + NAD(+)
Not balanced or not checked.
Compounds:
- NADH (MNXM10; chebi:57945), C21H27N7O14P2, charge -2, SMILES NC(=O)C1=CN([C@@H]2O[C@H](COP(=O)([O-])OP(=O)([O-])OC[C@H]3O[C@@H](N4C=NC5=C4N=CN=C5N)[C@H](O)[C@@H]3O)[C@@H](O)[C@H]2O)C=CC1
- 2,3-dihydroxybenzoate (MNXM455; chebi:36654), C7H5O4, charge -1, SMILES O=C([O-])C1=C(O)C(O)=CC=C1
- 2,3-Dihydro-2,3-dihydroxybenzoate (MNXM726911; seedM:cpd29666)
- NAD(+) (MNXM8; chebi:57540), C21H26N7O14P2, charge -1, SMILES NC(=O)C1=CC=C[N+]([C@@H]2O[C@H](COP(=O)([O-])OP(=O)([O-])OC[C@H]3O[C@@H](N4C=NC5=C4N=CN=C5N)[C@H](O)[C@@H]3O)[C@@H](O)[C@H]2O)=C1
EC numbers: 1.3.1.28 (2,3-dihydro-2,3-dihydroxybenzoate dehydrogenase)

The same reaction in each source database:
- ModelSEED rxn30008 (2,3-dihydro-2,3-dihydroxybenzoate dehydrogenase; DHBD): NAD + 2,3-Dihydro-2,3-dihydroxybenzoate = NADH + H+ + 2,3-Dihydroxybenzoate
